CcpA regulon
Staphylococcus carnosus subsp. carnosus TM300, RegPrecise 3

Biological process: Carbon catabolism
Effector: HPr, phosphocarrier protein; Fructose-1,6-diphosphate
Regulator family: LacI
Regulator locus tag: Sca_1342
Regulog: CcpA - Staphylococcaceae
Regulator type: Transcription factor
Regulation mode: repressor (activator)
Size: 100 genes in 53 operons
Method: comparative genomics reconstruction; positions are relative to the first gene's start codon

Regulated operons:
Operon xylB
  Sites: TTGACAACGCTTTCAT at -116 (score 4.8); ATGTAAACGATTGTAT at -85 (score 4)
  xylB (Sca_2095): putative xylulokinase
Operon treP-treP-treA-treR
  Site: TTGAAAGCCTTTACAT at -71 (score 4.9)
  treP (Sca_0108): phosphotransferase system trehalose-specific enzyme IIBC component homolog
  treP (Sca_0109): phosphotransferase system trehalose-specific enzyme IIBC component homolog
  treA (Sca_0110): trehalose-6-phosphate hydrolase
  treR (Sca_0111): trehalose-6-phosphate-responsive transcriptional regulator
Operon sucC-sucD
  Site: ATGAAAACTGTTTCAA at -163 (score 4.3)
  sucC (Sca_0882): succinyl-CoA synthetase beta subunit
  sucD (Sca_0883): succinyl-CoA synthetase alpha subunit
Operon SSP0523
  Site: ACGAAAACGTTTTCAT at -151 (score 4.6)
  SSP0523 (Sca_2418): putative regulatory protein (DeoR family)
Operon SH0372-adhC
  Site: TTGTAAGCGTTTACAT at -60 (score 5.3)
  SH0372 (Sca_2373): hypothetical Zn-dependent hydrolase
  adhC (Sca_2372): Zn-dependent alcohol dehydrogenase, class III
Operon SE1944
  Site: GAGAAAGCGCTTTCTA at -254 (score 4.5)
  SE1944 (Sca_1866): putative glycosyltransferase
Operon SE0247
  Site: ATGAAAGCGTATACTT at -47 (score 4.7)
  SE0247 (Sca_1871): hypothetical protein
Operon sdhC-sdhA-sdhB
  Site: TTGTAAACGCTTTCTA at -291 (score 5)
  sdhC (Sca_0765): succinate dehydrogenase cytochrome b subunit
  sdhA (Sca_0766): succinate dehydrogenase flavoprotein subunit
  sdhB (Sca_0767): succinate dehydrogenase iron-sulfur protein subunit
Operon sdcS
  Site: ATGTATACGTTTACAT at -138 (score 4.9)
  sdcS (Sca_1495): sodium-dependent dicarboxylate transporter
Operon SAS074
  Site: TTGAAAACGTTTTCTA at -64 (score 5)
  SAS074 (Sca_1673): hypothetical protein
Operon SA2109
  Site: ATGAAAGCGCATACAT at -249 (score 5)
  SA2109 (Sca_1812): probable amino-acid or metabolite transporter
Operon SA2105
  Site: ATGTAAGCGTTTACTT at -119 (score 5.1)
  SA2105 (Sca_1807): hypothetical protein
Operon SA1975-SA1974-SA1973
  Site: TAGAAAACGTTTTCAA at -141 (score 5)
  SA1975 (Sca_1672): predicted membrane-bound hydrolase
  SA1974 (Sca_1671): UDP-N-acetylglucosamine pyrophosphorylase
  SA1973 (Sca_1670): hemolysin III
Operon SA1437-SA1436-SA1435-SA1434-SA1433-SA1432
  Site: ATGGAAAGGCTTACAT at -292 (score 4.7)
  SA1437 (Sca_2042): allophanate hydrolase subunit 1
  SA1436 (Sca_2041): allophanate hydrolase subunit 2
  SA1435 (Sca_2040): acetyl-CoA carboxylase (biotin carboxyl carrier subunit)
  SA1434 (Sca_2039): acetyl-CoA carboxylase (biotin carboxylase subunit)
  SA1433 (Sca_2038): putative lactame utilization protein
  SA1432 (Sca_2037): putative transporter
Operon SA1162
  Site: TTGTAAGCGCTTACTC at -30 (score 4.7)
  SA1162 (Sca_0968): hypothetical protein
Operon SA0873
  Site: TTGGTAACGATTTCAT at -64 (score 4.4)
  SA0873 (Sca_0617): DJ-1/PfpI family protein
Operon SA0511
  Site: ATGTAAGCGCTTTACT at -144 (score 4.4)
  SA0511 (Sca_0213): uncharacterized epimerase/dehydratase
Operon SA0225-fadN-fadA
  Site: ATGTAAGCGTTTACAA at -63 (score 5.3)
  SA0225 (Sca_2408): short-chain acyl-CoA oxidase
  fadN (Sca_2409): putative 3-hydroxyacyl-CoA dehydrogenase
  fadA (Sca_2410): putative acetyl-CoA acetyltransferase
Operon SA0184-murQ-murT-murR
  Site: ATGAAAGCGATTACAA at -85 (score 5.1)
  SA0184 (Sca_2140): hypothetical protein
  murQ (Sca_2139): N-acetylmuramic acid 6-phosphate etherase
  murT (Sca_2138): predicted N-acetylmuramate PTS system, IIBC components
  murR (Sca_2137): predicted N-acetylmuramate-6-phosphate-responsive transcriptional regulator, RpiR family
Operon rocA-rocD
  Site: ATGTAAGGGCTTTCTT at -49 (score 4.8)
  rocA (Sca_0564): 1-pyrroline-5-carboxylate dehydrogenase
  rocD (Sca_0565): ornithine aminotransferase
Operon rbsU-rbsD-rbsK
  Site: ATGAAAGCGTATACAT at -101 (score 4.9)
  rbsU (Sca_2421): ribose transporter RbsU
  rbsD (Sca_2420): ribose permease
  rbsK (Sca_2419): ribokinase
Operon putP
  Site: ATGTAAACGCTTTACT at -137 (score 4.3)
  putP (Sca_1474): high affinity proline permease
Operon putA
  Site: TTGTTAACGTTTTCAT at -71 (score 4.9)
  putA (Sca_1371): proline dehydrogenase
Operon ptaA-SE1402
  Site: AATAAAACGTTTTCAT at -44 (score 4.6)
  ptaA (Sca_1332): PTS system N-acetylglucosamine-specific IIBC component
  SE1402 (Sca_1331): hypothetical hydrolase
Operon pfoR-pfoR-sdaAB-sdaAA
  Site: TTGAAAACGCTTTACT at -79 (score 4.3)
  pfoR (Sca_1982): putative PTS transporter
  pfoR (Sca_1981): putative PTS transporter
  sdaAB (Sca_1980): L-serine dehydratase beta chain
  sdaAA (Sca_1979): L-serine dehydratase alpha chain
Operon pflB-pflA
  Site: GTGAAAACGGTAACAT at -58 (score 4.3)
  pflB (Sca_2017): Pyruvate formate lyase
  pflA (Sca_2016): Pyruvate formate lyase activating enzyme
Operon pfkA-pykA
  Site: TATAAAACGTTTACAT at -103 (score 4.6)
  pfkA (Sca_1304): 6-phosphofructokinase
  pykA (Sca_1303): pyruvate kinase
Operon pckA
  Site: ATGTAAAGGCTTACAA at -54 (score 4.9)
  pckA (Sca_1390): phosphoenolpyruvate carboxykinase
Operon nhaC
  Site: TTGAAAGCGGTTTCTT at -64 (score 4.8)
  nhaC (Sca_2258): Na+/H+ antiporter NnaC homolog
Operon nanK
  Site: TTGTAAACGCTATCAT at -152 (score 4.9)
  nanK (Sca_2390): predicted N-acetyl-D-mannosamine kinase, ROK family
Operon nanA-nanT
  Site: ATGATAGCGTTTACAA at -109 (score 4.9)
  nanA (Sca_2389): N-acetylneuraminate lyase
  nanT (Sca_2388): predicted sialic acid transporter
Operon mqo
  Site: TAGAAAGCGCTTTCTC at -85 (score 4.5)
  mqo (Sca_1865): malate:quinone oxidoreductase
Operon manP-manA
  Sites: ATGTTAGCGCTTACAA at -39 (score 5); ATTTTAGCGATTACAT at 6 (score 4.3)
  manP (Sca_2440): PTS system mannose-specific EIIBCA component
  manA (Sca_2439): mannose-6-phosphate isomerase
Operon ipdC
  Site: AGGAAAGCGTTATCCT at -52 (score 3.8)
  ipdC (Sca_2166): indole-3-pyruvate decarboxylase homolog
Operon hutH
  Site: ATGTAAGCGTATACTT at -58 (score 4.7)
  hutH (Sca_2466): Histidine ammonia-lyase
Operon gutB-csbX-dhaK-dhaL-rpiB
  Site: ATGAAAACGTTTTCGT at -40 (score 4.6)
  gutB (Sca_2417): putative zinc-binding dehydrogenase
  csbX (Sca_2416): putative alpha-ketoglutarate permease
  dhaK (Sca_2415): PTS-dependent dihydroxyacetone kinase, dihydroxyacetone-binding subunit dhaK
  dhaL (Sca_2414): PTS-dependent dihydroxyacetone kinase, ADP-binding subunit dhaL
  rpiB (Sca_2413): putative ribose 5-phosphate isomerase
Operon gudP
  Site: TTGTAAACGATTTCTA at -94 (score 4.7)
  gudP (Sca_1960): glucarate transporter
Operon gntR-gntK-gntP
  Site: ATGTAAGCGGTTGCAA at -53 (score 4.7)
  gntR (Sca_1950): gluconate operon transcriptional repressor
  gntK (Sca_1949): gluconokinase
  gntP (Sca_1948): gluconate permease
Operon glpT
  Site: ATGGAAGCGTTGTCTT at -70 (score 4.3)
  glpT (Sca_1820): glycerol-3-phosphate transporter
Operon glpF-glpK-glpD
  Site: TTGACAACGCTTTCAT at -126 (score 4.8)
  glpF (Sca_0948): glycerol uptake facilitator
  glpK (Sca_0949): glycerol kinase
  glpD (Sca_0950): aerobic glycerol-3-phosphate dehydrogenase
Operon citZ-citC
  Site: ATGAAAGCCATTTCAA at -42 (score 4.7)
  citZ (Sca_1301): citrate synthase
  citC (Sca_1300): isocitrate dehydrogenase
Operon cstA
  Site: AAGTAAGCGTTTACAT at -64 (score 5.1)
  cstA (Sca_2309): carbon starvation protein CstA
Operon fadX-fadE
  Site: TTGTAAGGGTTTACAT at -61 (score 4.9)
  fadX (Sca_2406): putative acetyl-CoA transferase
  fadE (Sca_2407): putative acyl-CoA synthetase
Operon fbaA
  Sites: TTGAATACGTTTTCAT at -143 (score 4.8); TTAAAACCGCTTACAT at -102 (score 4.3)
  fbaA (Sca_1628): fructose-bisphosphate aldolase
Operon fbp
  Site: TTGAAATCGTTTACTT at -123 (score 4.8)
  fbp (Sca_1964): fructose-bisphosphatase
Operon fruR-fruB-fruA
  Site: ATGTAAGCGGAAACAT at -44 (score 4.3)
  fruR (Sca_0346): transcription repressor of fructose operon, DeoR family
  fruB (Sca_0347): fructose 1-phosphate kinase
  fruA (Sca_0348): PTS system fructose-specific IIABC component
Operon citB
  Site: TTGTAATCCCTTACTT at -68 (score 4.5)
  citB (Sca_0991): aconitate hydratase
Operon argF-arcC-arcD2
  Site: AAGGAAGCGCTTACAC at -49 (score 4.5)
  argF (Sca_2257): ornithine carbamoyltransferase
  arcC (Sca_2256): carbamate kinase
  arcD2 (Sca_2255): arginine/ornithine antiporter
Operon arcA-arcD-arcR
  Site: TTGCAAGGGCTTACAA at -47 (score 4.6)
  arcA (Sca_2085): arginine deiminase
  arcD (Sca_2084): arginine/ornithine antiporter
  arcR (Sca_2083): transcription regulator of arginine catabolism, Crp/Fnr family
Operon aldA
  Site: ATGTAAACGTTTTACT at -113 (score 4.3)
  aldA (Sca_2103): aldehyde dehydrogenase
Operon ald
  Site: ATGATTGCGCTTTCAT at -54 (score 4.6)
  ald (Sca_1314): alanine dehydrogenase
Operon acuA-acuC
  Site: TTGAAATCGTTTTCAT at -213 (score 5)
  acuA (Sca_1339): acetoin utilization protein AcuA
  acuC (Sca_1340): acetoin utilization protein AcuC
Operon acsA
  Site: ATGAAAACGATTTCAA at -34 (score 5)
  acsA (Sca_1338): acetyl-CoA synthetase
